MNXR132013: reaction in the MetaNetX namespace

Reaction: Apaf-1 (MNXM162929) + Caspase-9 cleaved-XIAP complex (MNXM164668) = Apaf-1-Caspase-9 cleaved-XIAP complex (MNXM163750)
Not balanced or not checked.
Compounds:
- Apaf-1 (MNXM162929; sabiorkM:28788)
- Caspase-9 cleaved-XIAP complex (MNXM164668; sabiorkM:28797)
- Apaf-1-Caspase-9 cleaved-XIAP complex (MNXM163750; sabiorkM:28798)

The same reaction in each source database:
- SABIO-RK 13398: Apaf-1 + Caspase-9 cleaved-XIAP complex = Apaf-1-Caspase-9 cleaved-XIAP complex
